Imam2013 - Metabolic network in Rhodobacter sphaeroides (iRsp1140) (BioModels MODEL1304240000): Valine, leucine and isoleucine degradation
Organism: Cereibacter sphaeroides
13 reactions and 10 genes.

- (2S,3S)-3-Hydroxy-2-methylbutanoyl-CoA + NAD <=> 2-Methylacetoacetyl-CoA + NADH + 2 H in the cytosol. 3-hydroxyacyl-CoA dehydrogenase / short chain enoyl-CoA hydratase, encoded by RSP_2196.
- 3-Hydroxy-5-methylhex-4-enoyl-CoA + NAD <=> 5-Methyl-3-oxo-4-hexenoyl-CoA + NADH + H in the cytosol. 3-hydroxyacyl-CoA dehydrogenase / short chain enoyl-CoA hydratase, encoded by RSP_2196.
- (S)-3-Hydroxybutanoyl-CoA <=> (R)-3-Hydroxybutanoyl-CoA in the cytosol. 3-hydroxyacyl-CoA dehydrogenase / short chain enoyl-CoA hydratase, encoded by RSP_2196.
- 3-Methyl-2-oxobutanoicacid + EnzymeN6-(lipoyl)lysine + H <=> [Dihydrolipoyllysine-residue(2-methylpropanoyl)transferase] + CO2 in the cytosol. branched-chain alpha-keto acid dehydrogenase E1 component, encoded by RSP_1294.
- [Dihydrolipoyllysine-residue(2-methylpropanoyl)transferase] + CoA + H <=> EnzymeN6-(dihydrolipoyl)lysine + 2-Methylpropanoyl-CoA in the cytosol. RXN1056, encoded by ?.
- [Dihydrolipoyllysine-residue(2-methylpropanoyl)transferase] + CoA <=> EnzymeN6-(dihydrolipoyl)lysine + (S)-2-Methylbutanoyl-CoA in the cytosol. RXN1055, encoded by ?.
- [Dihydrolipoyllysine-residue(2-methylpropanoyl)transferase] + CoA + H <=> EnzymeN6-(dihydrolipoyl)lysine + 3-Methylbutanoyl-CoA in the cytosol. RXN1057, encoded by ?.
- 3-Methylbutanoyl-CoA + FAD <=> 3-Methylcrotonyl-CoA + FADH2 + H in the cytosol. isovaleryl-CoA dehydrogenase, encoded by RSP_2506.
- ATP + 3-Methylcrotonyl-CoA + HCO3- <=> ADP + Orthophosphate + 3-Methylglutaconyl-CoA in the cytosol. 3-methylcrotonoyl-CoA carboxylase, encoded by RSP_2509 and RSP_2508.
- (S)-3-Hydroxy-3-methylglutaryl-CoA <=> 3-Methylglutaconyl-CoA + H2O in the cytosol. enoyl-CoA hydratase, encoded by RSP_2511.
- 4-Methyl-2-oxopentanoate + EnzymeN6-(lipoyl)lysine + H <=> [Dihydrolipoyllysine-residue(2-methylpropanoyl)transferase] + CO2 in the cytosol. branched-chain alpha-keto acid dehydrogenase E1 component, encoded by RSP_1294.
- (S)-3-Methyl-2-oxopentanoicacid + EnzymeN6-(lipoyl)lysine + H <=> [Dihydrolipoyllysine-residue(2-methylpropanoyl)transferase] + CO2 in the cytosol. branched-chain alpha-keto acid dehydrogenase E1 component, encoded by RSP_1294.
- (S)-3-Hydroxyisobutyrate + NAD <=> (S)-Methylmalonatesemialdehyde + NADH + H in the cytosol. 3-hydroxyisobutyrate dehydrogenase, encoded by RSP_0154 or RSP_3171 or RSP_2846 or RSP_2196.

Genes: RSP_2196, RSP_1294, ?, RSP_2506, RSP_0154, RSP_3171, RSP_2846, RSP_2509, RSP_2508, RSP_2511